Pathway figure: MEN1, MEN4, and Carney Complex: Pathology and Molecular Genetics
Paper: MEN1, MEN4, and Carney Complex: Pathology and Molecular Genetics. Marie Helene Schernthaner-Reiter, et al. Neuroendocrinology. ;103(1):18-31. PMC4497946
Automatic matches of the figure's words to Homo sapiens gene names (unchecked): CREM, CREB1, ADCY10, CREB3, PDE1C, PDE7B, MFAP1, PDE7A, PDE8A, CREB3L4, ATF1, PDE11A, PDE1A, PDE9A, PDE6C, PRKACG, CREB3L2, PRKACA, PDE1B, ADCY4, ADCY9, CREB3L1, PRKACB, NMUR1, PDE10A, PDE6B, CREB5, ADCY1, PDE2A, PDE3A, ATF2, PDE6A, PDE4B, CREB3L3, PDE4D, PDE8B, PDE4A, ADCY2, ADCY3, PDE3B, ADCY6, PRKAR2B, PDE4C, ADCY8, PRKAR2A, PRKAR1A, PRKAR1B, ADCY7, ADCY5

Caption: The PKA pathway. A. Ligand activation of the G-protein coupled receptor (GPCR) leads to activation of the stimulatory G protein (Gs) and its α-subunit; this is followed by activation of adenylyl cyclase (AC). AC converts ATP into cAMP. In the basal state, PKA consists of two regulatory subunits (R) bound to two catalytic subunits (C). cAMP-binding to R causes dissociation from C, which is now free to act as a serine/threonine kinase. It can activate cAMP-responsive element binding protein (CREB) by phosphorylation, which mediates transcription of genes with cAMP-responsive element (CRE)-containing promoters. The PKA pathway contributes to the control of cell proliferation and differentiation, metabolism and hormone secretion. The phosphodiesterases (PDEs) hydrolyse cAMP, thereby reducing PKA pathway activity. B. In Carney complex, R1α levels are reduced, leading to increased PKA activation, reduced transforming growth factor β (TGFβ)-mediated apoptosis, increased mitogen activated protein kinase (MAPK)-dependent proliferation and a stimulated Wnt signalling pathway.
